KIF4A: pathway-derived functional interactions
Reactome functional interaction network. Organism: Homo sapiens.

KIF4A is functionally linked, without direction, to [same complex, shared input] ACTR10, ACTR1A, AP2A1, AP2A2, AP2B1, AP2M1, AP2S1, ARCN1, CAPZA1, CAPZA2, CAPZA3, CAPZB, CLTA, CLTC, COPA, COPB1, COPB2, COPE, COPG1, COPG2, COPZ1, COPZ2, DCTN1, DCTN2, DCTN3, DCTN4, DCTN5, DCTN6, KDELR1, KDELR2, KDELR3, L1CAM, RAB1B, SEC22B, SH3GL2, SURF4, TMED10, TMED2, TMED3, TMED7, TMED9.
KIF4A is functionally linked, without direction, to [shared input] ACTR1B, BNIP1, DYNC1H1, DYNC1I1, DYNC1I2, DYNC1LI1, DYNC1LI2, DYNLL1, DYNLL2, HLA-DPA1, HLA-DPB1, HLA-DQA1, HLA-DQA2, HLA-DQB1, HLA-DQB2, HLA-DRA, HLA-DRB1, HLA-DRB3, HLA-DRB4, HLA-DRB5, NBAS, OSBPL1A, RAB7A, RILP, RINT1, SPTBN2, STX18, USE1, ZW10.